Pathway figure: Endocrine regulation of the testis
Paper: Estrogen regulation of testicular function. Benson T Akingbemi. Reprod Biol Endocrinol. 2005;3:51-51. PMC1262773, F4
Possible Mus musculus genes, matched automatically to the figure's text: Igf1, Egf, Ar, 106821731

Caption: Endocrine regulation of the testis. Pituitary gonadotropins are the chief regulators of testicular function; FSH acts through its receptors in Sertoli cells (FSHR) to regulate spermatogenesis and LH stimulates androgen production by Leydig cells after binding to LHR. However, gonadal steroids, i.e., androgen and estrogen, and other agents that bind or prevent binding to steroid hormone receptors (androgen receptor AR, ERα, and ERβ), which are present in Sertoli cells, germ cells and Leydig cells also regulate testicular function. The pathway mediated by adenosine-3',5'-cyclic monophosphate (cAMP) appears to be the primary intracellular signaling pathway in all testicular cells. However, several growth factors e.g., insulin like growth factor-1 (IGF-1) and epidermal growth factor (EGF), acting via their receptors, IGF-1R and EGF-R, possibly modulate AR and ER-mediated pathways. Thus, testicular function is regulated by interactions between several signaling pathways, some acting locally, e.g., AR and ER-mediated pathways, and others indirectly by modulating hypothalamus-pituitary function. Hormonal activation of transcriptional gene activity results in changes in cell differentiation and function. PMC, peritubular myoid cell; CRE, cAMP-responsive elements, ARE, androgen-responsive elements; ERE, estrogen-responsive elements.
